Organism: Homo sapiens

Subunits
Probable ATP-dependent RNA helicase DDX17 (DDX17, UniProt Q92841), EC 3.6.4.13. RNA-dependent ATPase activity. Involved in transcriptional regulation. Transcriptional coactivator for estrogen receptor ESR1. Increases ESR1 AF-1 domain-mediated transactivation. Synergizes with DDX5 and SRA1 RNA to activate MYOD1 transcriptional activity and probably involved in skeletal muscle differentiation. Required for zinc-finger antiviral protein ZC3HAV1-mediated mRNA degradation.
Probable ATP-dependent RNA helicase DDX5 (DDX5, UniProt P17844), EC 3.6.4.13. Involved in the alternative regulation of pre-mRNA splicing; its RNA helicase activity is necessary for increasing tau exon 10 inclusion and occurs in a RBM4-dependent manner. Binds to the tau pre-mRNA in the stem-loop region downstream of exon 10. The rate of ATP hydrolysis is highly stimulated by single-stranded RNA. Involved in transcriptional regulation; the function is independent of the RNA helicase activity. Transcriptional coactivator for estrogen receptor ESR1 and androgen receptor AR. Increases ESR1 AF-1 domain-mediated transactivation and ESR1 AF-1 and AF-2 domains transcriptional synergistic activity. Synergizes with DDX17 and SRA1 RNA to activate MYOD1 transcriptional activity and involved in skeletal muscle differentiation. Transcriptional coactivator for p53/TP53 and involved in p53/TP53 transcriptional response to DNA damage and p53/TP53-dependent apoptosis. Transcriptional coactivator for RUNX2 and involved in regulation of osteoblast differentiation. Acts as transcriptional repressor in a promoter-specicic manner; the function probbaly involves association with histone deacetylases, such as HDAC1.
Microprocessor complex subunit DGCR8 (DGCR8, UniProt Q8WYQ5). Component of the microprocessor complex that acts as a RNA- and heme-binding protein that is involved in the initial step of microRNA (miRNA) biogenesis. Component of the microprocessor complex that is required to process primary miRNA transcripts (pri-miRNAs) to release precursor miRNA (pre-miRNA) in the nucleus. Within the microprocessor complex, DGCR8 function as a molecular anchor necessary for the recognition of pri-miRNA at dsRNA-ssRNA junction and directs DROSHA to cleave 11 bp away form the junction to release hairpin-shaped pre-miRNAs that are subsequently cut by the cytoplasmic DICER to generate mature miRNAs. The heme-bound DGCR8 dimer binds pri-miRNAs as a cooperative trimer (of dimers) and is active in triggering pri-miRNA cleavage, whereas the heme-free DGCR8 monomer binds pri-miRNAs as a dimer and is much less active. Both double-stranded and single-stranded regions of a pri-miRNA are required for its binding. Involved in the silencing of embryonic stem cells self-renewal.
ATP-dependent RNA helicase A (DHX9, UniProt Q08211), EC 3.6.4.13. Unwinds double-stranded DNA and RNA in a 3' to 5' direction. Alteration of secondary structure may subsequently influence interactions with proteins or other nucleic acids. Functions as a transcriptional activator. Component of the CRD-mediated complex that promotes MYC mRNA stability. Involved with LARP6 in the stabilization of type I collagen mRNAs for CO1A1 and CO1A2.
RNA-binding protein FUS (FUS, UniProt P35637). Binds both single-stranded and double-stranded DNA and promotes ATP-independent annealing of complementary single-stranded DNAs and D-loop formation in superhelical double-stranded DNA. May play a role in maintenance of genomic integrity.
Heterogeneous nuclear ribonucleoprotein H (HNRNPH1, UniProt P31943). This protein is a component of the heterogeneous nuclear ribonucleoprotein (hnRNP) complexes which provide the substrate for the processing events that pre-mRNAs undergo before becoming functional, translatable mRNAs in the cytoplasm. Mediates pre-mRNA alternative splicing regulation. Inhibits, together with CUGBP1, insulin receptor (IR) pre-mRNA exon 11 inclusion in myoblast. Binds to the IR RNA. Binds poly(RG).
Heterogeneous nuclear ribonucleoprotein R (HNRNPR, UniProt O43390). Component of ribonucleosomes, which are complexes of at least 20 other different heterogenious nuclear ribonucleoproteins (hnRNP). hnRNP play an important role in processing of precursor mRNA in the nucleus.
Heterogeneous nuclear ribonucleoprotein U (HNRNPU, UniProt Q00839). Component of the CRD-mediated complex that promotes MYC mRNA stabilization. Binds to pre-mRNA. Has high affinity for scaffold-attached region (SAR) DNA. Binds to double- and single-stranded DNA and RNA. Plays a role in the circadian regulation of the core clock component ARNTL/BMAL1 transcription (By similarity).
Endoplasmic reticulum chaperone BiP (HSPA5, UniProt P11021), EC 3.6.4.10. Endoplasmic reticulum chaperone that plays a key role in protein folding and quality control in the endoplasmic reticulum lumen (PubMed:2294010, PubMed:23769672, PubMed:23990668, PubMed:28332555). Involved in the correct folding of proteins and degradation of misfolded proteins via its interaction with DNAJC10/ERdj5, probably to facilitate the release of DNAJC10/ERdj5 from its substrate (By similarity). Acts as a key repressor of the ERN1/IRE1-mediated unfolded protein response (UPR) (PubMed:1550958, PubMed:19538957). In the unstressed endoplasmic reticulum, recruited by DNAJB9/ERdj4 to the luminal region of ERN1/IRE1, leading to disrupt the dimerization of ERN1/IRE1, thereby inactivating ERN1/IRE1 (By similarity). Accumulation of misfolded protein in the endoplasmic reticulum causes release of HSPA5/BiP from ERN1/IRE1, allowing homodimerization and subsequent activation of ERN1/IRE1 (By similarity).
Interleukin enhancer-binding factor 3 (ILF3, UniProt Q12906). May facilitate double-stranded RNA-regulated gene expression at the level of post-transcription. Can act as a translation inhibitory protein which binds to coding sequences of acid beta-glucosidase (GCase) and other mRNAs and functions at the initiation phase of GCase mRNA translation, probably by inhibiting its binding to polysomes. Can regulate protein arginine N-methyltransferase 1 activity. May regulate transcription of the IL2 gene during T-cell activation. Can promote the formation of stable DNA-dependent protein kinase holoenzyme complexes on DNA. The phosphorylated form at Thr-188 and Thr-315, in concert with EIF2AK2/PKR can inhibit vesicular stomatitis virus (VSV) replication (By similarity).
Nucleolin (NCL, UniProt P19338). Nucleolin is the major nucleolar protein of growing eukaryotic cells. It is found associated with intranucleolar chromatin and pre-ribosomal particles. It induces chromatin decondensation by binding to histone H1. It is thought to play a role in pre-rRNA transcription and ribosome assembly. May play a role in the process of transcriptional elongation. Binds RNA oligonucleotides with 5'-UUAGGG-3' repeats more tightly than the telomeric single-stranded DNA 5'-TTAGGG-3' repeats.

Enzyme or complex: DGCR8 multiprotein complex